BRINP1 (deleted in bladder cancer 1)
Signalling relations curated in SPIKE. Organism: Homo sapiens.

Interacts with: RAB5IF (IP) [PMID 17353931]; IKBKB [PMID 14743216]; TAB2 [PMID 14743216]; MAGEA6 (IP) [PMID 17353931]; IKBKE (IP) [PMID 17353931]; PHLDA3 (IP) [PMID 17353931]; PTP4A3 (IP) [PMID 17353931]; MAP3K3 [PMID 14743216]; NFKBIB [PMID 14743216]; NFKB2 [PMID 14743216]; CIAO1 (IP) [PMID 17353931]; ANGPTL4 (IP) [PMID 17353931]; MAGED1 (IP) [PMID 17353931]; GSTK1 (IP) [PMID 17353931]; SMPDL3A (IP) [PMID 16189514]